# 3,4-Dimethoxy-5-hydroxyphenethylamine <=> Anhalamine
KEGG reaction R13737

## Equation
3,4-Dimethoxy-5-hydroxyphenethylamine <=> Anhalamine
